1-hexadecanoyl-2-(9Z-octadecenoyl)-sn-glycero-3-phospho-(1'-sn-glycerol) (cpd40333) in ModelSEED biochemistry

formula C40H76O10P, charge -1; SMILES CCCCCCCC/C=C\CCCCCCCC(=O)O[C@H](COC(=O)CCCCCCCCCCCCCCC)COP(=O)([O-])OC[C@@H](O)CO; InChIKey PAZGBAOHGQRCBP-HGWHEPCSSA-M

Synonyms: (2S)-2,3-dihydroxypropyl (2R)-3-(hexadecanoyloxy)-2-[(9Z)-octadec-9-enoyloxy]propyl phosphate; 1-hexadecanoyl-2-oleoyl-sn-glycero-3-phospho-(1'-sn-glycerol)(1-); 1-palmitoyl-2-oleoyl-sn-glycero-3-phospho-(1'-sn-glycerol)(1-); PG(16:0/18:1(9Z))

ChEBI 72841

Formed in:
- Oleoyl-CoA + 1-acyl-sn-glycero-3-phosphoglycerol (n-C16:0) <=> CoA + 1-hexadecanoyl-2-(9Z-octadecenoyl)-sn-glycero-3-phospho-(1'-sn-glycerol) (rxn50439)
Consumed in:
- H2O + 1-hexadecanoyl-2-(9Z-octadecenoyl)-sn-glycero-3-phospho-(1'-sn-glycerol) => H+ + Oleate + 1-acyl-sn-glycero-3-phosphoglycerol (n-C16:0) (rxn51278)